Relations of Homo sapiens CHD8 in Comparative Toxicogenomics Database, through Pathway Commons
Pathway Commons computed the links between genes from records about chemicals. Many just mean that two genes share a chemical or a treatment in the cited papers.

CHD8 changes the state of CHRM1 [PMID 9224827, 9495826, 10069518, 10101037, 10860942, 30102254 and 1 more]; CHRM2 [PMID 9224827, 10069518, 10101037, 34259569]; CHRM3 [PMID 9224827, 9495826, 10069518, 10101037, 12435818, 34259569]; CHRM4 [PMID 9224827, 9495826, 10069518, 10101037, 16709648, 34259569]; CHRNA1 [PMID 16931985, 22461452, 34259569]; CHRNA10 [PMID 18602458, 34259569]; CHRNA2 [PMID 9454827, 34259569]; CHRNA3 [PMID 7891159, 9454827, 15885267, 16931985, 34259569, 34628512]; CHRNA4 [PMID 9454827, 11517245, 12604691, 14645658, 15733544, 15885267 and 8 more]; CHRNA7 [PMID 12626641, 34259569]; CHRNA9 [PMID 18602458, 34259569]; CHRNB1 [PMID 16931985, 22461452, 34259569]; CHRNB2 [PMID 7891159, 11517245, 12604691, 14645658, 15733544, 15885267 and 8 more]; CHRNB4 [PMID 7891159, 9454827, 16931985, 34259569, 34628512]; CHRND [PMID 16931985, 22461452, 34259569]; CHRNE [PMID 16931985, 22461452, 34259569]; CHRNG [PMID 22461452, 34259569]; CSF2 [PMID 9606035, 34259569].
CHD8 controls production of acetylcholine [PMID 34259569].
CHD8 has its expression controlled by INS [PMID 28628672].
CHD8 has its state changed by AQP7 [PMID 11972053, 32406909]; AQP9 [PMID 11972053, 19341753, 32406909]; AS3MT [PMID 28537708, 32406909]; CTSL [PMID 23968587, 32406909]; GSTO1 [PMID 16930657, 32406909]; PNP [PMID 12928150, 19248796, 32406909]; SLCO1B1 [PMID 16479312, 32406909].
CHD8 is affected by 2-methylcholine [PMID 21179406]; 3-isobutyl-1-methyl-7H-xanthine [PMID 28628672]; 5-aza-2'-deoxycytidine [PMID 25499215]; FR900359 [PMID 37730182]; Glyphosate [PMID 31295307]; Lactic Acid [PMID 30851411]; acrolein [PMID 32699268]; all-trans-retinoic acid [PMID 33167477]; alpha-pinene [PMID 32699268]; arsenite(3-) [PMID 32406909]; benzo[a]pyrene [PMID 27901495, 30157460]; bisphenol F [PMID 28628672]; caffeine [PMID 35688186]; copper(II) sulfate [PMID 19549813]; coumarin [PMID 35688186]; dexamethasone [PMID 28628672]; dicrotophos [PMID 28302478]; indometacin [PMID 28628672]; ozone [PMID 32699268]; ribonucleotide; testosterone enanthate [PMID 17440010]; volatile organic compound [PMID 32699268].
CHD8 is in a complex with G3BP1.